Relations of Homo sapiens TRAPPC2 in Comparative Toxicogenomics Database, through Pathway Commons
Pathway Commons computed the links between genes from records about chemicals. Many just mean that two genes share a chemical or a treatment in the cited papers.

TRAPPC2 has its expression controlled by INS [PMID 28628672].
TRAPPC2 is affected by 3-isobutyl-1-methyl-7H-xanthine [PMID 28628672]; 4,4'-sulfonyldiphenol [PMID 28628672]; aristolochic acid A [PMID 33212167]; benzo[a]pyrene [PMID 27901495]; bisphenol F [PMID 28628672]; copper(II) sulfate [PMID 19549813]; coumestrol [PMID 19167446]; dexamethasone [PMID 28628672]; diethylstilbestrol [PMID 36621641]; ethyl methanesulfonate [PMID 23649840]; indometacin [PMID 28628672]; methyl methanesulfonate [PMID 23649840]; quercetin [PMID 21632981]; sodium arsenite [PMID 22714537, 29301061]; valproic acid [PMID 23179753, 29154799].